Organism: Pseudomonas aeruginosa (strain UCBPP-PA14)

Sub-pathway: 5-amino-6-(D-ribitylamino)uracil from GTP
Step 1 of 4: GTP cyclohydrolase-2, gene ribA (PA14_11510), UniProt Q02SL4, EC 3.5.4.25
  GTP + 4 H2O = 2,5-diamino-6-hydroxy-4-(5-phosphoribosylamino)-pyrimidine + formate + 2 phosphate + 3 H(+) [RHEA:23704]
  Cofactors: Zn(2+)
  Function: Catalyzes the conversion of GTP to 2,5-diamino-6-ribosylamino-4(3H)-pyrimidinone 5'-phosphate (DARP), formate and pyrophosphate.
  Evidence for the pathway: by sequence model

Sub-pathway: riboflavin from 2-hydroxy-3-oxobutyl phosphate and 5-amino-6-(D-ribitylamino)uracil
Step 1 of 2: 6,7-dimethyl-8-ribityllumazine synthase, gene ribH (PA14_11430), UniProt Q02SM0, EC 2.5.1.78
  (2S)-2-hydroxy-3-oxobutyl phosphate + 5-amino-6-(D-ribitylamino)uracil = 6,7-dimethyl-8-(1-D-ribityl)lumazine + phosphate + 2 H2O + H(+) [RHEA:26152]
  Location: Secreted
  Evidence for the pathway: by sequence model

Pathway: riboflavin biosynthesis (cofactor biosynthesis) in Pseudomonas aeruginosa (strain UCBPP-PA14).
